lantibiotic bacteriocin
KEGG ortholog K29290
Symbol: mcdA, salA, sivA
